D-Mannose (cpd00138) in ModelSEED biochemistry

formula C6H12O6, charge 0, mass 180.0; SMILES OC[C@H]1OC(O)[C@@H](O)[C@@H](O)[C@@H]1O; InChIKey WQZGKKKJIJFFOK-QTVWNMPRSA-N

Synonyms: (3S,4S,5R,6R)-6-(hydroxymethyl)oxane-2,3,4,5-tetrol; (3S,4S,5R,6R)-6-(hydroxymethyl)tetrahydropyran-2,3,4,5-tetrol; (3S,4S,5R,6R)-6-methyloltetrahydropyran-2,3,4,5-tetrol; (3S,4S,5S,6R)-6-(hydroxymethyl)oxane-2,3,4,5-tetrol; aldehydo-D-mannose; Carubinose; D-(+)-Mannose; D-mannopyranose

KEGG C00159; MetaCyc CPD-15373, D-mannopyranose; ChEBI 4208; BiGG man

Formed in:
- H2O + Epimelibiose <=> Galactose + D-Mannose (rxn00977, EC 3.2.1.22)
- O2 + D-Mannitol => H2O2 + D-Mannose (rxn03968, EC 1.1.3.40)
- NAD + D-Mannitol <=> NADH + H+ + D-Mannose (rxn04933, EC 1.1.1.255)
- D-Glucose [outside] + H+ [inside] + D-Mannose [inside] <=> D-Glucose [inside] + H+ [outside] + D-Mannose [outside] (rxn05225)
- H+ [outside] + D-Mannose [outside] <=> H+ [inside] + D-Mannose [inside] (rxn05611)
- H2O + Dolichyl beta-D-mannosyl phosphate <=> D-Mannose + Dolichyl phosphate (rxn05972, EC 3.1.4.49)
- H2O => D-Mannose (rxn05973, EC 3.2.1.137, 3.2.1.163)
- 4 H2O => 4 D-Mannose (rxn07005, EC 3.2.1.113)
- 2 H2O => 2 D-Mannose (rxn07006, EC 3.2.1.114)
- H2O => Galactose + D-Mannose (rxn07062, EC 3.2.1.22)
- H2O + GDP-mannose => GDP + H+ + D-Mannose (rxn08599)
- D-Mannose [inside] <=> D-Mannose [outside] (rxn08886)
- H2O + D-mannose-6-phosphate => Phosphate + D-Mannose (rxn08948)
- H2O + Dolichyl phosphate D-mannose <=> H+ + D-Mannose + Dolichyl phosphate (rxn11553, EC 3.1.4.49)
- H2O [inside] + ATP [inside] + D-Mannose [outside] => ADP [inside] + Phosphate [inside] + H+ [inside] + D-Mannose [inside] (rxn13849)
- H2O + beta-D-Mannoside <=> D-Mannose + ROH (rxn14256, EC 3.2.1.25)
- H2O + 1,4-beta-D-Mannan <=> 2 D-Mannose (rxn15182, EC 3.2.1.25, 3.2.1.78)
- 4 H2O + G00011 <=> 4 D-Mannose + G00012 (rxn31290, EC 3.2.1.113)
- 2 H2O + G00013 <=> 2 D-Mannose + G00014 (rxn31292, EC 3.2.1.114)
- 4 H2O + (GlcNAc)2(Man)9(Asn)1 <=> 4 D-Mannose + (GlcNAc)2(Man)5(Asn)1 (rxn31491)
- 2 H2O + (GlcNAc)3(Man)5(Asn)1 <=> 2 D-Mannose + (GlcNAc)3(Man)3(Asn)1 (rxn31493)
- H2O + (GlcNAc)1(Man)2 <=> D-Mannose + (GlcNAc)1(Man)1 (rxn31549)
- H2O + CPD-171 <=> D-Mannose + Dolichyl phosphate (rxn33289, EC 3.1.4.49)
- H2O + Asn(-b1)GlcNAc(4-b1)GlcNAc(4-b1)Man[(6-a1)Man[(6-a1)Man(2-a1)Man](3-a1)Man(2-a1)Man](3-a1)Man(2-a1)Man(2-a1)Man <=> D-Mannose + Asn(-b1)GlcNAc(4-b1)GlcNAc(4-b1)Man[(6-a1)Man[(6-a1)Man(2-a1)Man](3-a1)Man](3-a1)Man(2-a1)Man(2-a1)Man (rxn35249)
- 4 H2O + Asn(-b1)GlcNAc(4-b1)GlcNAc(4-b1)Man[(6-a1)Man[(6-a1)Man(2-a1)Man](3-a1)Man(2-a1)Man](3-a1)Man(2-a1)Man(2-a1)Man <=> 4 D-Mannose + Asn(-b1)GlcNAc(4-b1)GlcNAc(4-b1)Man[(6-a1)Man[(6-a1)Man](3-a1)Man](3-a1)Man (rxn35307)
- 2 H2O + Asn(-b1)GlcNAc(4-b1)GlcNAc(4-b1)Man[(6-a1)Man[(6-a1)Man](3-a1)Man](3-a1)Man <=> 2 D-Mannose + Asn(-b1)GlcNAc(4-b1)GlcNAc(4-b1)Man[(6-a1)Man](3-a1)Man (rxn35308)
- H2O + 2 1,6-alpha-D-Mannosyloligosaccharide <=> D-Mannose + (Man)1(*)2 (rxn39620)
- H2O + (Man)1(*)2 <=> D-Mannose + (Man)1(*)2 (rxn39621)
- H2O + (Man)1(*)2 <=> D-Mannose + (Man)1(*)2 (rxn39622)
- H2O + (Man)1(*)2 <=> D-Mannose (rxn39651)
- H2O + (GlcNAc)2(Man)9(Asn)1 <=> D-Mannose + (GlcNAc)2(Man)8(Asn)1 (rxn39765)
- H2O + (GlcNAc)1(Man)3 <=> D-Mannose + (GlcNAc)1(Man)2 (rxn39919)
- 3 H2O + Branched-alpha-1-6-mannans <=> 3 D-Mannose + Unbranched-1-6-Mannan (rxn41678, EC 3.2.1.77)
- Phosphate + CPD-18909 <=> D-Mannose + D-Mannose1-phosphate (rxn43231, EC 2.4.1.339)
- Plant-Arabinogalactans-II <=> Galactose + D-Mannose + L-Fucose + L-Arabinofuranose + GLUCURONATE (rxn43385)
- O2 + 1,5-Anhydro-D-mannitol + Reduced flavin <=> H2O + H+ + D-Mannose + Flavin (rxn47594)
- H2O + alpha-Mannosylglycerate <=> D-Mannose + Glycerate (rxn54472)
- H2O + alpha-1,2-D-mannobiose <=> 2 D-Mannose (rxn57274)
- H2O + 4-nitrophenyl-alpha-D-mannopyranoside <=> D-Mannose + PNP (rxn58994)
- beta-D-mannosyl-(1->4)-beta-D-glucuronosyl-(1->2)-alpha-D-mannosyl-(1->3)-[xanthan polymer backbone] <=> D-Mannose + beta-D-mannosyl-(1->4)-beta-D-glucuronosyl-(1->2)-alpha-D-mannosyl-(1->3)-[xanthan polymer backbone] (rxn59171)
- D-Mannose <=> D-Mannose (rxn60784)
Consumed in:
- D-Mannose <=> D-Fructose (rxn00636, EC 5.3.1.7)
- ATP + D-Mannose <=> ADP + H+ + D-mannose-6-phosphate (rxn00975, EC 2.7.1.1, 2.7.1.7)
- ITP + D-Mannose <=> H+ + IDP + D-mannose-6-phosphate (rxn00976, EC 2.7.1.1)
- dATP + D-Mannose <=> H+ + dADP + D-mannose-6-phosphate (rxn00978, EC 2.7.1.1)
- Phosphoenolpyruvate [inside] + D-Mannose [outside] => Pyruvate [inside] + D-mannose-6-phosphate [inside] (rxn05610)
- D-Mannose + Protein N-pros-phosphohistidine <=> D-mannose-6-phosphate + Protein histidine (rxn06201, EC 2.7.1.69)
- D-Mannose [inside] + Lev-EIIBCD-phosphate [outside] <=> D-mannose-6-phosphate [outside] + Lev-EIIBCD [outside] (rxn11143)
- D-Mannose [inside] + Man-EIIBC-phosphate [outside] <=> D-mannose-6-phosphate [outside] + Man-EIIBC [outside] (rxn11144)
- D-Mannose + Acyl phosphate <=> Carboxylic acid + D-mannose-6-phosphate (rxn11914, EC 2.7.1.61)
- 0.146 Sucrose + 0.111 D-Fructose + 0.067 D-Ribose + 0.055 Galactose + 0.055 D-Mannose + 0.086 UDPgalacturonate + 0.278 alpha-D-Glucose + 2.33 Hemicellulose <=> Carbohydrates (rxn31587)
- 0.144 Galactose + 0.3 D-Mannose + 1.248 Xylose + 0.166 Glucuronate + 0.548 D-Arabinose + 0.166 D-Galacturonate + 3.253 alpha-D-Glucose <=> Hemicellulose (rxn31594)
- D-Mannose <=> beta-D-Fructose (rxn34765)
- H+ [inside] + D-Mannose [outside] + PTSH-PHOSPHORYLATED [inside] <=> Protein-Histidines [inside] + aldehydo-D-mannose 6-phosphate [inside] (rxn43330)
- D-Mannose <=> beta-D-Mannose (rxn44144)
- H+ [inside] + D-Mannose [outside] + PTSH-PHOSPHORYLATED [inside] <=> D-mannose-6-phosphate [inside] + Protein-Histidines [inside] (rxn46234)
- O2 + D-Mannose => H2O2 + (3S,4S,5S,6R)-3,4,5-Trihydroxy-6-(hydroxymethyl)tetrahydro-2H-pyran-2-one (rxn46674)
- NADP + D-Mannose <=> NADPH + H+ + D-glucosone (rxn49748)
- D-Mannose [outside] + N(pros)-phospho-L-histidyl-[protein] [inside] <=> D-mannose-6-phosphate [inside] + L-histidyl-[protein] [inside] (rxn52771)